Organism: Pseudomonas fluorescens

Member: Galactose 1-dehydrogenase, gene gal, UniProt P11886, EC 1.1.1.48
  D-galactose + NAD(+) = D-galactono-1,4-lactone + NADH + H(+) [RHEA:21296] PMID:4153311
  Location: Cytoplasm
  Function: Catalyzes the dehydrogenation of D-galactose by either NAD(+) or NADP(+). Oxidizes following sugars in decreasing order: D-fucose > D-galactose > L-arabinose > 2-deoxy-D-galactose >> 4-deoxy-D-galactose > 2-deoxy-2-amino-D-galactose.

Pathway: galactose metabolism (carbohydrate metabolism) in Pseudomonas fluorescens.
